A biochemical reaction

Equation:
S-Adenosyl-L-methionine + Phospholipid olefinic fatty acid <=> S-Adenosyl-L-homocysteine + Phospholipid methylene fatty acid

Compounds:
S-Adenosyl-L-methionine (C00019, C15H22N6O5S)
S-Adenosyl-L-homocysteine (C00021, C14H20N6O5S)
Phospholipid olefinic fatty acid (C01229, C14H22O8PR3)
Phospholipid methylene fatty acid (C04215, C15H24O8PR3)

Substrate-product pairs:
S-Adenosyl-L-methionine / S-Adenosyl-L-homocysteine (RC00003)
Phospholipid olefinic fatty acid / Phospholipid methylene fatty acid (RC00926)

Name of this reaction: S-adenosyl-L-methionine:unsaturated-phospholipid methyltransferase (methenylating)
KEGG reaction R03410

Enzymes:
methylene-fatty-acyl-phospholipid synthase (EC 2.1.1.16)

Cross-references:
RHEA: 14812 17552
